B Cells and Microbiota in Autoimmunity
B Cells and Microbiota in Autoimmunity. María Botía-Sánchez, et al. Int J Mol Sci. 2021 May;22(9):4846. PMC8125537, F1

B-cell activation and response in the gut shape the gut microbiota through IgA secretion. When naïve B cells reach the mature state, they can activate and differentiate toward plasma cells (PC) through two pathways in the gut. B cells can encounter antigens in extrafollicular areas within the lamina propria, a process that induces their transformation into IgM-secreting PC. This pathway constitutes the T-independent activation of B cells. This population is characterized by low expression of the activation-induced deaminase (AICDA or AID), the reason why they do not undergo somatic hypermutation nor class switch recombination. Alternatively, B cells can enter the follicular areas located in the Peyer’s patches, where they closely interact with previously primed CD4+ T cells. These lymphocytes have already been in contact with dendritic cells and have experienced antigen presentation, allowing the T cells to activate B cells. This T-dependent activation induces proliferation of B cells, giving place to germinal centers (GCs) and expression of AID and BCL6. Together, these factors allow activated B cells to undergo somatic hypermutation, class switch recombination, and ultimately, IgA synthesis. Newly-secreted IgA binds the local bacteria and shapes the microbiota composition. This image has been created with Biorender.
